Fatty acid beta-oxidation in Shewanella amazonensis (strain ATCC BAA-1098 / SB2B)

Class: Lipid metabolism

Member: 3-ketoacyl-CoA thiolase, gene fadA (Sama_0031), UniProt A1S1I7, EC 2.3.1.16
  an acyl-CoA + acetyl-CoA = a 3-oxoacyl-CoA + CoA [RHEA:21564]
  Location: Cytoplasm
  Function: Catalyzes the final step of fatty acid oxidation in which acetyl-CoA is released and the CoA ester of a fatty acid two carbons shorter is formed.
  Evidence for the pathway: by sequence model
Member: Fatty acid oxidation complex subunit alpha, gene fadB (Sama_0032), UniProt A1S1I8, EC 4.2.1.17, 5.1.2.3, 5.3.3.8, 1.1.1.35
  a (3S)-3-hydroxyacyl-CoA + NAD(+) = a 3-oxoacyl-CoA + NADH + H(+) [RHEA:22432]
  a (3S)-3-hydroxyacyl-CoA = a (2E)-enoyl-CoA + H2O [RHEA:16105]
  a 4-saturated-(3S)-3-hydroxyacyl-CoA = a (3E)-enoyl-CoA + H2O [RHEA:20724]
  (3S)-3-hydroxybutanoyl-CoA = (3R)-3-hydroxybutanoyl-CoA [RHEA:21760]
  a (3Z)-enoyl-CoA = a 4-saturated (2E)-enoyl-CoA [RHEA:45900]
  a (3E)-enoyl-CoA = a 4-saturated (2E)-enoyl-CoA [RHEA:45228]
  Function: Involved in the aerobic and anaerobic degradation of long-chain fatty acids via beta-oxidation cycle. Catalyzes the formation of 3-oxoacyl-CoA from enoyl-CoA via L-3-hydroxyacyl-CoA. It can also use D-3-hydroxyacyl-CoA and cis-3-enoyl-CoA as substrate.
  Evidence for the pathway: by sequence model
Member: 3-ketoacyl-CoA thiolase, gene fadI (Sama_2168), UniProt A1S7L7, EC 2.3.1.16
  an acyl-CoA + acetyl-CoA = a 3-oxoacyl-CoA + CoA [RHEA:21564]
  Location: Cytoplasm
  Function: Catalyzes the final step of fatty acid oxidation in which acetyl-CoA is released and the CoA ester of a fatty acid two carbons shorter is formed.
  Evidence for the pathway: by sequence model
Member: Fatty acid oxidation complex subunit alpha, gene fadJ (Sama_2167), UniProt A1S7L6, EC 4.2.1.17, 5.1.2.3, 1.1.1.35
  a (3S)-3-hydroxyacyl-CoA = a (2E)-enoyl-CoA + H2O [RHEA:16105]
  a 4-saturated-(3S)-3-hydroxyacyl-CoA = a (3E)-enoyl-CoA + H2O [RHEA:20724]
  a (3S)-3-hydroxyacyl-CoA + NAD(+) = a 3-oxoacyl-CoA + NADH + H(+) [RHEA:22432]
  (3S)-3-hydroxybutanoyl-CoA = (3R)-3-hydroxybutanoyl-CoA [RHEA:21760]
  Location: Cytoplasm
  Evidence for the pathway: by sequence model
